Organism: Homo sapiens

Complexes listed under this subunit:
1. [this subunit] x2 [PDB; PDB:5xjv]

Subunit: DUSP13A